2-methoxy-6-(all-trans-nonaprenyl)phenol (Homo sapiens): relations recorded in HumanCyc
The pairs below are inferred automatically from reactions and complexes. Any citations are for those, not for the pair itself.

2-methoxy-6-(all-trans-nonaprenyl)phenol is produced from 3-(all-trans-nonaprenyl)benzene-1,2-diol; S-adenosyl-L-methionine zwitterion.